MNXR97086: 1,2-diacyl-sn-glycerol acylhydrolase (18:1(11Z)/18:1(11Z))

Reaction: (9Z)-octadecenoate + 1-monoacylglycerol (18:1(11Z)) = 1,2-Diacyl-sn-glycerol (1,2-di-(11Z)-octadecenoyl, 18:1(11Z)/18:1(11Z)) + H2O
Not balanced or not checked.
Compounds:
- (9Z)-octadecenoate (MNXM1364393; chebi:30823), C18H33O2, charge -1, SMILES CCCCCCCC/C=C\CCCCCCCC(=O)[O-]
- 1-monoacylglycerol (18:1(11Z)) (MNXM147359; biggM:mag18111Z)
- 1,2-Diacyl-sn-glycerol (1,2-di-(11Z)-octadecenoyl, 18:1(11Z)/18:1(11Z)) (MNXM145577; biggM:12dgr18111Z18111Z)
- H2O (WATER; mnx:WATER), H2O, charge 0, SMILES [H]O[H]

The same reaction in each source database:
- BiGG DAGAH18111Z18111Z (1,2-diacyl-sn-glycerol acylhydrolase (18:1(11Z)/18:1(11Z))): H+ + Octadecenoate (n-C18:1) + 1-monoacylglycerol (18:1(11Z)) = H2O H2O + 1,2-Diacyl-sn-glycerol (1,2-di-(11Z)-octadecenoyl, 18:1(11Z)/18:1(11Z))
